CPPED1
Organism: Homo sapiens
Identifier: Q9BRF8
Protein name: Serine/threonine-protein phosphatase CPPED1

Regulation collected from pathway and interaction resources:
- AR (Androgen receptor) regulates transcription of CPPED1 [HTRIdb; PMID 20610535]
- FOXP3 (Forkhead box protein P3) regulates transcription of CPPED1 [HTRIdb; PMID 20554955]
- hsa-miR-371-5p targets the mRNA of CPPED1 [miRTarBase; PMID 32520951]

Intercellular roles and location: ecm, intracellular